cyclopropanated methyl hydroxy keto meroacid AMP (1 cyclopropane ring) (cpd15981) in ModelSEED biochemistry

formula C70H129N5O9P, charge -1, mass 1214.0

BiGG mkmeroacidcyc1AMP

Formed in:
- AMP + 2 H+ + cyclopropanated methyl hydroxy keto meroacid ACP (1 cyclopropane ring) <=> ACP + cyclopropanated methyl hydroxy keto meroacid AMP (1 cyclopropane ring) (rxn10634)
Consumed in:
- 2 H2O + carboxy hexacosanoyl-CoA + cyclopropanated methyl hydroxy keto meroacid AMP (1 cyclopropane ring) <=> CoA + CO2 + AMP + 2 H+ + keto mycolate (1 cyclopropanated rings) (rxn10650)